A KEGG module

Reaction steps:
(1) Glycine + Lipoylprotein => [Protein]-S8-aminomethyldihydrolipoyllysine + CO2. Glycine + Lipoylprotein <=> [Protein]-S8-aminomethyldihydrolipoyllysine + CO2 (R03425, EC 1.4.4.2); catalysed by glycine cleavage system P protein (glycine dehydrogenase) (GLDC, gcvP, K00281), glycine cleavage system P protein (glycine dehydrogenase) subunit 1 (gcvPA, K00282), glycine cleavage system P protein (glycine dehydrogenase) subunit 2 (gcvPB, K00283). Genes: human GLDC; budding yeast GCV2; Arabidopsis GLDP2, GLDP1; E. coli gcvP.
(2) [Protein]-S8-aminomethyldihydrolipoyllysine + Tetrahydrofolate => Dihydrolipoylprotein + 5,10-Methylenetetrahydrofolate + Ammonia. [Protein]-S8-aminomethyldihydrolipoyllysine + Tetrahydrofolate <=> Dihydrolipoylprotein + 5,10-Methylenetetrahydrofolate + Ammonia (R04125, EC 2.1.2.10); catalysed by glycine cleavage system T protein (aminomethyltransferase) (gcvT, AMT, K00605). Genes: human AMT; budding yeast GCV1; Arabidopsis AT1G11860; E. coli gcvT.
(3) Dihydrolipoylprotein => Lipoylprotein. Dihydrolipoylprotein + NAD+ <=> Lipoylprotein + NADH + H+ (R03815, EC 1.8.1.4); catalysed by dihydrolipoyl dehydrogenase (DLD, lpd, K00382). Genes: human DLD; budding yeast LPD1; Arabidopsis mtLPD1, LPD1, mtLPD2, AT4G16155; E. coli lpd.
(4) From the substrate of step 2: Glycine + Tetrahydrofolate => Ammonia + 5,10-Methylenetetrahydrofolate. Glycine + Tetrahydrofolate + NAD+ <=> 5,10-Methylenetetrahydrofolate + Ammonia + CO2 + NADH + H+ (R01221, EC 1.4.1.27); catalysed by glycine cleavage system P protein (glycine dehydrogenase) (GLDC, gcvP, K00281), glycine cleavage system P protein (glycine dehydrogenase) subunit 1 (gcvPA, K00282), glycine cleavage system P protein (glycine dehydrogenase) subunit 2 (gcvPB, K00283), dihydrolipoyl dehydrogenase (DLD, lpd, K00382), glycine cleavage system T protein (aminomethyltransferase) (gcvT, AMT, K00605). Genes: human GLDC, DLD, AMT; budding yeast GCV2, LPD1, GCV1; Arabidopsis GLDP2, GLDP1, mtLPD1, LPD1, mtLPD2, AT4G16155, AT1G11860; E. coli gcvP, lpd, gcvT.

Required orthologs, block by block:
(1) glycine cleavage system P protein (glycine dehydrogenase) (GLDC, gcvP, K00281) or [complex of glycine cleavage system P protein (glycine dehydrogenase) subunit 1 (gcvPA, K00282) + glycine cleavage system P protein (glycine dehydrogenase) subunit 2 (gcvPB, K00283)]
(2) glycine cleavage system T protein (aminomethyltransferase) (gcvT, AMT, K00605)
(3) dihydrolipoyl dehydrogenase (DLD, lpd, K00382)

Logical definition:
(K00281,K00282+K00283) K00605 K00382

Name of this module: Glycine cleavage system
KEGG module M00621
Class: Pathway modules > Amino acid metabolism > Serine and threonine metabolism

Pathways:
Glycine, serine and threonine metabolism (map00260)
Glyoxylate and dicarboxylate metabolism (map00630)
One carbon pool by folate (map00670)
Lipoic acid metabolism (map00785)
Metabolic pathways (map01100)
Carbon metabolism (map01200)

Comment:
Glycine cleavage system contains the non-enzyme H protein (K02437).

References:
Perham RN. Swinging arms and swinging domains in multifunctional enzymes: catalytic machines for multistep reactions. Annu Rev Biochem 69:961-1004 (2000) doi:10.1146/annurev.biochem.69.1.961
